baicalein
Mus musculus, Comparative Toxicogenomics Database, MeSH C006680

Baicalein results in decreased expression of protein:
- Ccnd1, Ccne1, Cebpa, Dgat1, Fabp4, Fasn, Gpat3, Lpin1, Pparg, Srebf1 (PMID 24560969)
- Nos2, Tnf (PMID 20850421)
- Gli1 (PMID 20395211)

Baicalein results in decreased expression of mRNA:
- Cebpb, Cebpg, Egr2, Klf5 (PMID 24560969)
- Gli1 (PMID 20395211)

Baicalein affects the expression of protein:
- Ascl3, Ascl4, Gpx4 (PMID 36055377)

Baicalein results in increased expression of mRNA:
- Dlk1, Klf2 (PMID 24560969)
- Hmox1 (PMID 14563492)

Baicalein results in increased activity of protein:
- Ahr (PMID 17869316)

Baicalein results in increased expression of protein:
- Hmox1 (PMID 14563492)

Baicalein results in decreased phosphorylation of protein:
- Nfkbia (PMID 20850421)

Interactions in context:
- baicalein binds to and results in increased activity of AHR protein (PMID 14644660)
- 5-hydroxydecanoic acid inhibits the reaction [baicalein inhibits the reaction [Bleomycin affects the expression of and affects the localization of AIFM1 protein]] (PMID 37783230)
- baicalein inhibits the reaction [Bleomycin affects the expression of and affects the localization of AIFM1 protein] (PMID 37783230)
- baicalein inhibits the reaction [Lipopolysaccharides results in decreased expression of ARG1 protein] (PMID 38664950)
- 5-hydroxydecanoic acid inhibits the reaction [baicalein inhibits the reaction [Bleomycin results in increased expression of BAX protein]] (PMID 37783230)
- baicalein inhibits the reaction [Bleomycin results in increased expression of BAX protein] (PMID 37783230)
- baicalein inhibits the reaction [[Lipopolysaccharides co-treated with Galactosamine] results in increased expression of BAX protein modified form] (PMID 20850421)
- 5-hydroxydecanoic acid inhibits the reaction [baicalein inhibits the reaction [Bleomycin results in decreased expression of BCL2 protein]] (PMID 37783230)
- baicalein inhibits the reaction [Bleomycin results in decreased expression of BCL2 protein] (PMID 37783230)
- baicalein inhibits the reaction [[Lipopolysaccharides co-treated with Galactosamine] results in decreased expression of BCL2 protein modified form] (PMID 20850421)
- baicalein inhibits the reaction [Lipopolysaccharides results in increased expression of CASP1 protein] (PMID 38664950)
- 5-hydroxydecanoic acid inhibits the reaction [baicalein inhibits the reaction [Bleomycin results in increased cleavage of CASP3 protein]] (PMID 37783230)
- baicalein inhibits the reaction [Bleomycin results in increased cleavage of CASP3 protein] (PMID 37783230)
- baicalein inhibits the reaction [[Lipopolysaccharides co-treated with Galactosamine] results in increased expression of CASP3 protein modified form] (PMID 20850421)
- baicalein inhibits the reaction [[Lipopolysaccharides co-treated with Galactosamine] results in increased expression of CASP8 protein modified form] (PMID 20850421)
- baicalein inhibits the reaction [Lipopolysaccharides results in decreased expression of CD163 mRNA] (PMID 38664950)
- baicalein inhibits the reaction [Lipopolysaccharides results in increased expression of CD80 mRNA] (PMID 38664950)
- baicalein inhibits the reaction [Lipopolysaccharides results in increased expression of CD86 protein] (PMID 38664950)
- baicalein inhibits the reaction [[Galactosamine co-treated with Lipopolysaccharides] results in decreased expression of CFLAR protein] (PMID 20850421)
- 5-hydroxydecanoic acid inhibits the reaction [baicalein inhibits the reaction [Bleomycin results in increased expression of COL1A1 protein]] (PMID 37783230)
- baicalein inhibits the reaction [Bleomycin results in increased expression of COL1A1 protein] (PMID 37783230)
- baicalein inhibits the reaction [[Lipopolysaccharides co-treated with Galactosamine] affects the localization of CYCS protein] (PMID 20850421)
- baicalein inhibits the reaction [Lipopolysaccharides results in increased expression of GSDMD protein] (PMID 38664950)
- Hemin promotes the reaction [baicalein results in increased expression of HMOX1 protein] (PMID 14563492)
- HMOX1 protein promotes the reaction [baicalein inhibits the reaction [Lipopolysaccharides results in increased activity of NOS2 protein]] (PMID 14563492)
- baicalein inhibits the reaction [Lipopolysaccharides results in decreased expression of IL10 mRNA] (PMID 38664950)
- baicalein inhibits the reaction [Lipopolysaccharides results in increased expression of IL12 mRNA] (PMID 38664950)
- baicalein inhibits the reaction [Benzo(a)pyrene results in increased expression of IL1B protein] (PMID 22369883)
- baicalein inhibits the reaction [Lipopolysaccharides results in increased expression of IL1B mRNA] (PMID 38664950)
- baicalein inhibits the reaction [Lipopolysaccharides results in increased expression of IL1B protein] (PMID 38664950)
- baicalein inhibits the reaction [[Lipopolysaccharides co-treated with Galactosamine] results in increased expression of MAPK1 protein modified form] (PMID 20850421)
- baicalein inhibits the reaction [PLA2G2A protein results in increased phosphorylation of MAPK1 protein] (PMID 31811862)
- baicalein inhibits the reaction [[Lipopolysaccharides co-treated with Galactosamine] results in increased expression of MAPK3 protein modified form] (PMID 20850421)
- baicalein inhibits the reaction [PLA2G2A protein results in increased phosphorylation of MAPK3 protein] (PMID 31811862)
- baicalein inhibits the reaction [Benzo(a)pyrene results in increased expression of MMP2 mRNA] (PMID 22369883)
- baicalein inhibits the reaction [Benzo(a)pyrene results in increased expression of MMP9 mRNA] (PMID 22369883)
- baicalein inhibits the reaction [[Ethanol co-treated with Hydrochloric Acid] results in increased activity of MPO protein] (PMID 27780710)
- baicalein inhibits the reaction [Lipopolysaccharides results in decreased expression of MRC1 protein] (PMID 38664950)
- baicalein results in decreased phosphorylation of and results in decreased activity of MTOR protein (PMID 24560969)
- baicalein inhibits the reaction [[Lipopolysaccharides co-treated with Galactosamine] results in decreased expression of NFKBIA protein] (PMID 20850421)
- baicalein inhibits the reaction [Lipopolysaccharides results in increased expression of NLRP3 protein] (PMID 38664950)
- baicalein inhibits the reaction [Benzo(a)pyrene results in increased expression of NOS2 protein] (PMID 22369883)
- baicalein inhibits the reaction [Lipopolysaccharides results in increased expression of NOS2 protein] (PMID 14563492, 38664950)
- Hemin promotes the reaction [baicalein inhibits the reaction [Lipopolysaccharides results in increased expression of NOS2 protein]] (PMID 14563492)
- tin protoporphyrin IX inhibits the reaction [baicalein inhibits the reaction [Lipopolysaccharides results in increased activity of NOS2 protein]] (PMID 14563492)
- baicalein inhibits the reaction [PLA2G2A protein results in increased expression of PTGS2 protein] (PMID 31811862)
- baicalein inhibits the reaction [Benzo(a)pyrene results in increased expression of PTGS2 mRNA] (PMID 22369883)
- baicalein inhibits the reaction [Polymyxin B results in increased expression of PTGS2 protein] (PMID 37354967)
- baicalein inhibits the reaction [Benzo(a)pyrene results in increased expression of RELA protein] (PMID 22369883)
- baicalein inhibits the reaction [[Lipopolysaccharides co-treated with Galactosamine] affects the localization of RELA protein] (PMID 20850421)
- baicalein results in decreased phosphorylation of and results in decreased activity of RPS6KB1 protein (PMID 24560969)
- baicalein inhibits the reaction [Rotenone promotes the reaction [SNCA protein binds to SNCA protein]] (PMID 27425033)
- baicalein inhibits the reaction [Rotenone results in increased expression of SNCA protein] (PMID 27425033)
- 5-hydroxydecanoic acid inhibits the reaction [baicalein inhibits the reaction [Bleomycin results in increased expression of TGFB1 protein]] (PMID 37783230)
- baicalein inhibits the reaction [Rotenone results in decreased expression of TH protein] (PMID 27425033)
- baicalein inhibits the reaction [Benzo(a)pyrene results in increased expression of TNF protein] (PMID 22369883)
- baicalein inhibits the reaction [Lipopolysaccharides results in increased expression of TNF mRNA] (PMID 38664950)
- baicalein inhibits the reaction [[Biological Products co-treated with potassium oxonate] results in increased activity of XDH protein] (PMID 34044073)
- baicalein inhibits the reaction [[Galactosamine co-treated with Lipopolysaccharides] results in decreased activity of XIAP protein] (PMID 20850421)

Effects on cell and tissue processes:
- baicalein inhibits the reaction [Polymyxin B results in decreased cell redox homeostasis], in Kidney (PMID 37354967)
- baicalein inhibits the reaction [Polymyxin B results in decreased cellular iron ion homeostasis], in Kidney (PMID 37354967)
- baicalein results in decreased cellular lipid biosynthetic process, in 3T3-L1 Cells (PMID 24560969)
- baicalein inhibits the reaction [[Biological Products co-treated with potassium oxonate] results in decreased creatinine metabolic process], in Serum (PMID 34044073)
- baicalein inhibits the reaction [[[Biological Products co-treated with potassium oxonate] results in decreased creatinine metabolic process] which results in increased abundance of Creatinine], in Serum (PMID 34044073)
- baicalein inhibits the reaction [Rotenone results in decreased dopamine metabolic process], in Corpus Striatum (PMID 27425033)
- baicalein inhibits the reaction [[Rotenone results in decreased dopamine metabolic process] which results in decreased abundance of 3,4-Dihydroxyphenylacetic Acid], in Corpus Striatum (PMID 27425033)
- baicalein inhibits the reaction [[Rotenone results in decreased dopamine metabolic process] which results in decreased abundance of Dopamine], in Corpus Striatum (PMID 27425033)
- baicalein inhibits the reaction [[Rotenone results in decreased dopamine metabolic process] which results in decreased abundance of Homovanillic Acid], in Corpus Striatum (PMID 27425033)
- baicalein inhibits the reaction [INS protein results in increased establishment of protein localization to plasma membrane], in 3T3-L1 Cells (PMID 30591588)
- baicalein inhibits the reaction [[INS protein results in increased establishment of protein localization to plasma membrane] which affects the localization of SLC2A4 protein], in 3T3-L1 Cells (PMID 30591588)
- baicalein results in increased fat cell differentiation, in 3T3-L1 Cells (PMID 24560969)
- baicalein results in decreased ferroptosis, in Brain, Middle Cerebral Artery (PMID 36055377)
- baicalein inhibits the reaction [[Ethanol co-treated with Hydrochloric Acid] results in decreased glutathione biosynthetic process], in Gastric Mucosa (PMID 27780710)
- baicalein inhibits the reaction [[Biological Products co-treated with potassium oxonate] results in increased lipid oxidation], in Kidney (PMID 34044073)
- baicalein inhibits the reaction [[[Biological Products co-treated with potassium oxonate] results in increased lipid oxidation] which results in increased abundance of Malondialdehyde], in Kidney (PMID 34044073)
- baicalein results in increased negative regulation of cell population proliferation, in 3T3-L1 Cells (PMID 24560969)
- baicalein results in increased negative regulation of G0 to G1 transition, in 3T3-L1 Cells (PMID 24560969)
- 5-hydroxydecanoic acid inhibits the reaction [baicalein inhibits the reaction [Bleomycin results in increased negative regulation of mitochondrial membrane potential]], in Lung, Epithelial Cells, Cell Line (PMID 37783230)
- baicalein inhibits the reaction [Bleomycin results in increased negative regulation of mitochondrial membrane potential], in Lung, Epithelial Cells, Cell Line (PMID 37783230)
- baicalein results in increased negative regulation of protein serine/threonine kinase activity, in 3T3-L1 Cells (PMID 24560969)
- baicalein inhibits the reaction [Crotoxin analog results in increased negative regulation of skeletal muscle fiber development], in Muscle, Skeletal (PMID 37116854)
- baicalein inhibits the reaction [[Biological Products co-treated with potassium oxonate] results in increased negative regulation of superoxide dismutase activity], in Kidney (PMID 34044073)
- baicalein results in increased negative regulation of triglyceride biosynthetic process, in 3T3-L1 Cells (PMID 24560969)
- 5-hydroxydecanoic acid inhibits the reaction [baicalein inhibits the reaction [Bleomycin results in increased positive regulation of apoptotic process]], in Lung, Epithelial Cells, Cell Line (PMID 37783230)
- baicalein inhibits the reaction [Bleomycin results in increased positive regulation of apoptotic process], in Lung, Epithelial Cells, Cell Line (PMID 37783230)
- baicalein inhibits the reaction [[Biological Products co-treated with potassium oxonate] results in increased positive regulation of cellular extravasation], in Kidney, Leukocytes (PMID 34044073)
- baicalein inhibits the reaction [Lipopolysaccharides results in increased positive regulation of macrophage activation], in Lung (PMID 38664950)
- baicalein inhibits the reaction [Lipopolysaccharides results in increased positive regulation of neutrophil extravasation], in Lung (PMID 38664950)
- baicalein inhibits the reaction [[Biological Products co-treated with potassium oxonate] results in increased positive regulation of organ growth], in Kidney (PMID 34044073)
- baicalein inhibits the reaction [[Biological Products co-treated with potassium oxonate] results in increased positive regulation of organ growth], in Liver (PMID 34044073)
- baicalein inhibits the reaction [Lipopolysaccharides results in increased positive regulation of peroxidase activity], in Lung (PMID 38664950)
- baicalein inhibits the reaction [[Rotenone promotes the reaction [SNCA protein binds to SNCA protein]] which results in increased positive regulation of protein homooligomerization], in Ileum (PMID 27425033)
- baicalein inhibits the reaction [[Rotenone promotes the reaction [SNCA protein binds to SNCA protein]] which results in increased positive regulation of protein homooligomerization], in Spinal Cord (PMID 27425033)
- baicalein inhibits the reaction [[Rotenone promotes the reaction [SNCA protein binds to SNCA protein]] which results in increased positive regulation of protein homooligomerization], in Mesencephalon (PMID 27425033)
- baicalein inhibits the reaction [Lipopolysaccharides results in increased positive regulation of pyroptosis], in Lung (PMID 38664950)
- 5-hydroxydecanoic acid inhibits the reaction [baicalein inhibits the reaction [Bleomycin results in increased positive regulation of reactive oxygen species biosynthetic process]], in Lung, Epithelial Cells, Cell Line (PMID 37783230)
- baicalein inhibits the reaction [Bleomycin results in increased positive regulation of reactive oxygen species biosynthetic process], in Lung, Epithelial Cells, Cell Line (PMID 37783230)
- baicalein results in increased regulation of cell cycle, in 3T3-L1 Cells (PMID 24560969)
- baicalein inhibits the reaction [[Biological Products co-treated with potassium oxonate] results in decreased urate metabolic process], in Serum (PMID 34044073)
- baicalein inhibits the reaction [[Biological Products co-treated with potassium oxonate] results in decreased urate metabolic process], in Kidney Medulla (PMID 34044073)
- baicalein inhibits the reaction [[[Biological Products co-treated with potassium oxonate] results in decreased urate metabolic process] which results in increased abundance of Urea], in Serum (PMID 34044073)
- baicalein inhibits the reaction [[[Biological Products co-treated with potassium oxonate] results in decreased urate metabolic process] which results in increased abundance of Uric Acid], in Serum (PMID 34044073)
- baicalein inhibits the reaction [[[Biological Products co-treated with potassium oxonate] results in decreased urate metabolic process] which results in increased abundance of Uric Acid], in Kidney Medulla (PMID 34044073)
